Reaction: dopamine 3-O-sulfate (MNXM2668) [side 1] = dopamine 3-O-sulfate (MNXM2668) [side 2]
Mass and charge balanced. Transport between compartments.
Compounds:
- dopamine 3-O-sulfate (MNXM2668; chebi:133524), C8H11NO5S, charge 0, SMILES [NH3+]CCC1=CC=C(O)C(OS(=O)(=O)[O-])=C1

The same reaction in each source database:
- BiGG: Dopamine 3-O-sulfate [extracellular] = Dopamine 3-O-sulfate [cytosol]
- BiGG: Dopamine 3-O-sulfate [model boundary] = Dopamine 3-O-sulfate [extracellular]
- VMH: dopamine 3-O-sulfate [cytosol] => dopamine 3-O-sulfate [extracellular]

Names: Dopamine 3-0-sulfate transport (diffusion); Dopamine 3-O-sulfate exchange

Source identifiers: BiGG DOPASFt, BiGG EX_dopasf_e, VMH DOPASFt
MetaNetX MNXR97754
